lactucin
Mus musculus, Comparative Toxicogenomics Database, MeSH C516715

Lactucin results in decreased expression of protein:
- Smad3, Tgfb1 (PMID 39164375)

Lactucin results in increased expression of protein:
- Smad7 (PMID 39164375)

Interactions in context:
- lactucin affects the reaction [Dietary Fats affects the expression of ACACA protein] (PMID 32023857)
- lactucin inhibits the reaction [Lipopolysaccharides results in increased phosphorylation of AKT1 protein] (PMID 33995112)
- lactucin affects the reaction [Dietary Fats affects the expression of CD36 mRNA] (PMID 32023857)
- lactucin affects the reaction [Dietary Fats affects the expression of CEBPA mRNA] (PMID 32023857)
- lactucin affects the reaction [Dietary Fats affects the expression of CEBPA protein] (PMID 32023857)
- lactucin affects the reaction [Dietary Fats affects the expression of CEBPB protein] (PMID 32023857)
- lactucin affects the reaction [Dietary Fats affects the expression of DGAT1 mRNA] (PMID 32023857)
- lactucin affects the reaction [Dietary Fats affects the expression of FAS protein] (PMID 32023857)
- lactucin affects the reaction [Dietary Fats affects the activity of GPT protein] (PMID 32023857)
- lactucin inhibits the reaction [Carbon Tetrachloride results in increased expression of IL1B protein] (PMID 39164375)
- lactucin inhibits the reaction [Lipopolysaccharides results in increased expression of IL1B mRNA] (PMID 33995112)
- lactucin inhibits the reaction [Carbon Tetrachloride results in increased expression of IL6 protein] (PMID 39164375)
- lactucin inhibits the reaction [Lipopolysaccharides results in increased expression of IL6 mRNA] (PMID 33995112)
- lactucin affects the reaction [Dietary Fats affects the phosphorylation of JAK2 protein] (PMID 32023857)
- lactucin inhibits the reaction [Lipopolysaccharides results in increased phosphorylation of MAPK1 protein] (PMID 33995112)
- lactucin inhibits the reaction [Lipopolysaccharides results in increased phosphorylation of MAPK3 protein] (PMID 33995112)
- lactucin inhibits the reaction [Lipopolysaccharides results in increased expression of NOS2 mRNA] (PMID 33995112)
- lactucin inhibits the reaction [Lipopolysaccharides results in increased expression of NOS2 protein] (PMID 33995112)
- lactucin affects the reaction [Dietary Fats affects the expression of PPARG mRNA] (PMID 32023857)
- lactucin affects the reaction [Dietary Fats affects the expression of PPARG protein] (PMID 32023857)
- lactucin inhibits the reaction [Lipopolysaccharides results in increased expression of PTGS2 mRNA] (PMID 33995112)
- lactucin inhibits the reaction [Lipopolysaccharides results in increased expression of PTGS2 protein] (PMID 33995112)
- lactucin affects the reaction [Dietary Fats affects the phosphorylation of STAT3 protein] (PMID 32023857)
- lactucin inhibits the reaction [Carbon Tetrachloride results in increased expression of TNF protein] (PMID 39164375)

Effects on cell and tissue processes:
- lactucin inhibits the reaction [[[INS protein co-treated with Dexamethasone co-treated with 1-Methyl-3-isobutylxanthine] results in increased lipid droplet formation] which results in decreased G0 to G1 transition], in 3T3-L1 Cells, Adipocytes (PMID 32023857)
- lactucin affects glucose import, in 3T3-L1 Cells (PMID 32023857)
- lactucin affects glucose import, in 3T3-L1 Cells, Adipocytes (PMID 32023857)
- [lactucin affects glucose import] which results in decreased import of Glucose, in 3T3-L1 Cells (PMID 32023857)
- [lactucin affects glucose import] which results in decreased import of Glucose, in 3T3-L1 Cells, Adipocytes (PMID 32023857)
- lactucin affects the reaction [Dietary Fats affects L-aspartate:2-oxoglutarate aminotransferase activity], in Plasma (PMID 32023857)
- lactucin inhibits the reaction [[INS protein co-treated with Dexamethasone co-treated with 1-Methyl-3-isobutylxanthine] results in increased lipid droplet formation], in 3T3-L1 Cells, Adipocytes (PMID 32023857)
- [lactucin inhibits the reaction [[INS protein co-treated with Dexamethasone co-treated with 1-Methyl-3-isobutylxanthine] results in increased lipid droplet formation]] which results in decreased expression of CDK2 protein, in 3T3-L1 Cells, Adipocytes (PMID 32023857)
- [lactucin inhibits the reaction [[INS protein co-treated with Dexamethasone co-treated with 1-Methyl-3-isobutylxanthine] results in increased lipid droplet formation]] which results in increased expression of CDKN1A mRNA, in 3T3-L1 Cells, Adipocytes (PMID 32023857)
- [lactucin inhibits the reaction [[INS protein co-treated with Dexamethasone co-treated with 1-Methyl-3-isobutylxanthine] results in increased lipid droplet formation]] which results in increased expression of CDKN1A protein, in 3T3-L1 Cells, Adipocytes (PMID 32023857)
- [lactucin inhibits the reaction [[INS protein co-treated with Dexamethasone co-treated with 1-Methyl-3-isobutylxanthine] results in increased lipid droplet formation]] which results in increased expression of CDKN1B protein, in 3T3-L1 Cells, Adipocytes (PMID 32023857)
- lactucin results in decreased lipid droplet formation, in 3T3-L1 Cells, Adipocytes (PMID 32023857)
- [lactucin results in decreased lipid droplet formation] which results in decreased expression of CD36 mRNA, in 3T3-L1 Cells, Adipocytes (PMID 32023857)
- [lactucin results in decreased lipid droplet formation] which results in decreased expression of CD36 protein, in 3T3-L1 Cells, Adipocytes (PMID 32023857)
- [lactucin results in decreased lipid droplet formation] which results in decreased expression of CEBPA mRNA, in 3T3-L1 Cells, Adipocytes (PMID 32023857)
- [lactucin results in decreased lipid droplet formation] which results in decreased expression of CEBPA protein, in 3T3-L1 Cells, Adipocytes (PMID 32023857)
- [lactucin results in decreased lipid droplet formation] which results in decreased expression of CEBPB mRNA, in 3T3-L1 Cells, Adipocytes (PMID 32023857)
- [lactucin results in decreased lipid droplet formation] which results in decreased expression of CEBPB protein, in 3T3-L1 Cells, Adipocytes (PMID 32023857)
- [lactucin results in decreased lipid droplet formation] which results in decreased expression of DGAT2 mRNA, in 3T3-L1 Cells, Adipocytes (PMID 32023857)
- [lactucin results in decreased lipid droplet formation] which results in decreased expression of FABP4 protein, in 3T3-L1 Cells, Adipocytes (PMID 32023857)
- [lactucin results in decreased lipid droplet formation] which results in decreased expression of PPARGC1A protein, in 3T3-L1 Cells, Adipocytes (PMID 32023857)
- [lactucin results in decreased lipid droplet formation] which results in decreased expression of PPARG mRNA, in 3T3-L1 Cells, Adipocytes (PMID 32023857)
- [lactucin results in decreased lipid droplet formation] which results in decreased expression of SLC2A4 mRNA, in 3T3-L1 Cells, Adipocytes (PMID 32023857)
- [lactucin results in decreased lipid droplet formation] which results in decreased expression of SLC2A4 protein, in 3T3-L1 Cells, Adipocytes (PMID 32023857)
- [lactucin results in decreased lipid droplet formation] which results in decreased phosphorylation of JAK2 protein, in 3T3-L1 Cells, Adipocytes (PMID 32023857)
- [lactucin results in decreased lipid droplet formation] which results in decreased phosphorylation of STAT3 protein, in 3T3-L1 Cells, Adipocytes (PMID 32023857)
- lactucin inhibits the reaction [[Lipopolysaccharides affects nitric oxide metabolic process] which results in increased abundance of Nitric Oxide], in Microglia, Cell Line (PMID 39032793)
- lactucin inhibits the reaction [Carbon Tetrachloride results in increased positive regulation of cytokine production involved in inflammatory response], in Liver (PMID 39164375)
- [lactucin affects short-chain fatty acid metabolic process] which results in increased abundance of Acetic Acid, in Intestines (PMID 39164375)
- [lactucin affects short-chain fatty acid metabolic process] which results in increased abundance of Butyric Acid, in Intestines (PMID 39164375)
- [lactucin affects short-chain fatty acid metabolic process] which results in increased abundance of n-pentanoic acid, in Intestines (PMID 39164375)
- lactucin affects triglyceride metabolic process, in Plasma (PMID 32023857)
- [lactucin affects triglyceride metabolic process] which affects the abundance of Triglycerides, in Plasma (PMID 32023857)
